Relations of Homo sapiens TPH1 in HumanCyc, through Pathway Commons
The pairs below are inferred automatically from reactions and complexes. Any citations are for those, not for the pair itself.

TPH1 catalyses a step that follows the step catalysed by QDPR [PMID 3033643, 7986090, 8262916, 10727395, 10872454, 12379098 and 1 more]; SLC3A2 [PMID 7986090]; SLC7A5 [PMID 7986090, 10727395, 12379098, 14770309, 14770310]; SLC7A8 [PMID 7986090].
TPH1 catalyses a step that precedes the step catalysed by PCBD1 [PMID 7744010, 7986090, 8352282, 8444860, 10727395, 10872454 and 2 more]; PCBD2 [PMID 7986090, 11980910].